Curated chemical-gene interactions, Comparative Toxicogenomics Database
Organism: Oryctolagus cuniculus

The compound results in decreased activity of protein:
- CAT (PMID 36565226)

Interactions in context:
- Lycopene inhibits the reaction [the compound results in decreased activity of CAT protein] (PMID 36565226)
- Resveratrol inhibits the reaction [the compound results in decreased activity of CAT protein] (PMID 36565226)

Effects on cell and tissue processes:
- the compound affects arginine metabolic process, in Blood (PMID 36565226)
- [the compound affects arginine metabolic process] which results in increased abundance of N,N-dimethylarginine, in Blood (PMID 36565226)
- [the compound affects arginine metabolic process] which results in increased abundance of symmetric dimethylarginine, in Blood (PMID 36565226)
- Lycopene inhibits the reaction [[the compound affects arginine metabolic process] which results in increased abundance of N,N-dimethylarginine], in Blood (PMID 36565226)
- Lycopene inhibits the reaction [[the compound affects arginine metabolic process] which results in increased abundance of symmetric dimethylarginine], in Blood (PMID 36565226)
- Resveratrol inhibits the reaction [[the compound affects arginine metabolic process] which results in increased abundance of N,N-dimethylarginine], in Blood (PMID 36565226)
- Resveratrol inhibits the reaction [[the compound affects arginine metabolic process] which results in increased abundance of symmetric dimethylarginine], in Blood (PMID 36565226)
- the compound results in decreased B cell proliferation, in Blood (PMID 36565226)
- Lycopene inhibits the reaction [the compound results in decreased B cell proliferation], in Blood (PMID 36565226)
- Resveratrol inhibits the reaction [the compound results in decreased B cell proliferation], in Blood (PMID 36565226)
- the compound affects creatinine metabolic process, in Serum (PMID 36565226)
- [the compound affects creatinine metabolic process] which results in increased abundance of Creatinine, in Serum (PMID 36565226)
- Lycopene inhibits the reaction [[the compound affects creatinine metabolic process] which results in increased abundance of Creatinine], in Serum (PMID 36565226)
- Resveratrol inhibits the reaction [[the compound affects creatinine metabolic process] which results in increased abundance of Creatinine], in Serum (PMID 36565226)
- the compound results in increased detection of oxidative stress, in Blood (PMID 36565226)
- the compound results in increased detection of oxidative stress, in Kidney (PMID 36565226)
- [the compound results in increased detection of oxidative stress] which results in decreased abundance of Glutathione, in Blood (PMID 36565226)
- [the compound results in increased detection of oxidative stress] which results in decreased abundance of Glutathione, in Kidney (PMID 36565226)
- [the compound results in increased detection of oxidative stress] which results in increased abundance of Malondialdehyde, in Kidney (PMID 36565226)
- Lycopene inhibits the reaction [[the compound results in increased detection of oxidative stress] which results in decreased abundance of Glutathione], in Blood (PMID 36565226)
- Lycopene inhibits the reaction [[the compound results in increased detection of oxidative stress] which results in decreased abundance of Glutathione], in Kidney (PMID 36565226)
- Lycopene inhibits the reaction [[the compound results in increased detection of oxidative stress] which results in increased abundance of Malondialdehyde], in Blood (PMID 36565226)
- Lycopene inhibits the reaction [[the compound results in increased detection of oxidative stress] which results in increased abundance of Malondialdehyde], in Kidney (PMID 36565226)
- Resveratrol inhibits the reaction [[the compound results in increased detection of oxidative stress] which results in decreased abundance of Glutathione], in Blood (PMID 36565226)
- Resveratrol inhibits the reaction [[the compound results in increased detection of oxidative stress] which results in decreased abundance of Glutathione], in Kidney (PMID 36565226)
- Resveratrol inhibits the reaction [[the compound results in increased detection of oxidative stress] which results in increased abundance of Malondialdehyde], in Blood (PMID 36565226)
- Resveratrol inhibits the reaction [[the compound results in increased detection of oxidative stress] which results in increased abundance of Malondialdehyde], in Kidney (PMID 36565226)

Compound: iopromide (MeSH C038192)
